Microsomal glutathione S-transferase 2 (gene MGST2, UniProt Q2KJG4, BMDBP01270)

Organism: Bos taurus
Type: enzyme
EC: 2.5.1.18, 1.11.1.-, 4.4.1.20
General function: Involved in enzyme activator activity
Specific function: Can catalyze the production of LTC4 from LTA4 and reduced glutathione. Can catalyze the conjugation of 1-chloro-2,4-dinitrobenzene with reduced glutathione (By similarity).

Associated metabolites:
Glutathione